# THAP domain-containing protein 11
KEGG ortholog K23211
Symbol: THAP11

## Pathways
  Cobalamin transport and metabolism (map04980)

## Diseases
  Spinocerebellar ataxia (SCA) (H00063)
  Methylmalonic aciduria and homocystinuria (H02221)

## Functional classification
  KEGG Orthology (KO) > Brite Hierarchies > Protein families: genetic information processing > Transcription factors
  KEGG Orthology (KO) > Brite Hierarchies > Protein families: genetic information processing > Chromosome and associated proteins
  Transcription factors > Eukaryotic type > Zinc finger > Cys2CysHis zinc factors
  Chromosome and associated proteins > Eukaryotic type > Gene silencing > Transposable elements

## Genes in model organisms
  Homo sapiens (human): THAP11
  Mus musculus (house mouse): Thap11
  Rattus norvegicus (rat): Thap11
  Danio rerio (zebrafish): thap11

## References
  Pandey N et al. SMARCA2 and THAP11: potential candidates for polyglutamine disorders as evidenced from polymorphism and protein-folding simulation studies. J Hum Genet 49:596-602 (2004) doi:10.1007/s10038-004-0194-8
